Pathway figure: Life and death decisions by the E2F transcription factors
Paper: Life and death decisions by the E2F transcription factors. Phillip J. Iaquinta, et al. Curr Opin Cell Biol. ;19(6):649-657. PMC2268988, F3
Text mining of the figure suggests these Homo sapiens genes: TOPBP1, MDM2, SIRT1, BAD, BAX, APAF1

Caption: Many proteins regulate the activity of E2F and p53 in the apoptotic response. In turn, E2F and p53 transcriptionally activate a large number of pro-apoptotic genes. Transcriptional targets of E2F are shown in red; targets of p53 are shown in blue; targets of both E2F and p53 are indicated in purple.
